Relations of Homo sapiens MTHFR in Comparative Toxicogenomics Database, through Pathway Commons
Gene-to-gene relations here were derived automatically, often by joining two papers through a shared chemical. They need not mean that one gene acts on the other.

MTHFR catalyses a step that follows the step catalysed by ABCC1 [PMID 15753437, 19391036, 27297967]; ABCC2 [PMID 15753437, 15864128, 19391036]; ABCC4 [PMID 15753437, 19391036, 21483698]; ABCG2 [PMID 15753437, 17032904, 18829547, 19232821, 19391036, 21971989]; SLC19A1 [PMID 15753437, 16750224, 16900951, 19391036, 20532609, 20547447 and 1 more]; SLC22A6 [PMID 15753437, 16098483, 19391036, 27377006, 28890383]; SLC22A7 [PMID 12065749, 15753437, 15901346, 19391036]; SLC22A8 [PMID 15753437, 16098483, 19391036, 27377006, 28890383, 35019195]; SLC46A1 [PMID 15753437, 19391036, 21879757]; SLCO1A2 [PMID 15753437, 16702441, 19391036].
MTHFR catalyses a step that precedes the step catalysed by ARF1 [PMID 21034850, 24583748]; ATP7A [PMID 16397091, 17975309, 18779302, 18779306, 19205902, 21034850 and 1 more]; ATP7B [PMID 17975309, 18779302, 21242307, 24583748]; CLU [PMID 21242307, 24583748]; GLRX [PMID 24583748, 24816595]; ITGAV [PMID 24583748, 25594011]; NGB [PMID 19154338, 24583748]; PSEN1 [PMID 21239495, 24583748]; SLC11A2 [PMID 24583748, 26067577]; SLC31A1 [PMID 11391004, 12177073, 12501239, 12872841, 14976198, 15634647 and 23 more]; SLC31A2 [PMID 17944601, 24583748]; STX5 [PMID 21188142, 24583748].
MTHFR changes the state of A1BG [PMID 23896426, 24583748]; A2M [PMID 23896426, 24583748]; ACTG1 [PMID 15359738, 24583748]; ACY1 [PMID 15359738, 24583748]; ADRB2 [PMID 16567806, 24583748]; AFM [PMID 23896426, 24583748]; AGT [PMID 23896426, 24583748]; AHSG [PMID 23896426, 24583748]; AKR1A1 [PMID 15359738, 24583748]; ALB [PMID 11396981, 12434198, 14534351, 15359738, 16621645, 16690736 and 10 more]; ALDH1A1 [PMID 15359738, 24583748]; ANXA1 [PMID 14534351, 24583748]; ANXA4 [PMID 14534351, 15359738, 24583748]; ANXA5 [PMID 15359738, 24583748]; AOC1 [PMID 12072962, 24583748]; APCS [PMID 23896426, 24583748]; APLP1 [PMID 24583748, 24855651]; APLP2 [PMID 11784781, 17396163, 24583748, 24855651]; APOA1 [PMID 23896426, 24583748]; APOA2 [PMID 23896426, 24583748]; APOA4 [PMID 23896426, 24583748]; APOB [PMID 23896426, 24583748]; APOC2 [PMID 23896426, 24583748]; APOC3 [PMID 23896426, 24583748]; APOD [PMID 23896426, 24583748].
MTHFR changes the state of APOE [PMID 23896426, 24583748]; APOH [PMID 23896426, 24583748]; APP [PMID 7913895, 11784781, 12192006, 12572668, 15699049, 16325427 and 19 more]; AR [PMID 24241962, 25752796]; ATOX1 [PMID 16571664, 16873374, 22574136, 24056613, 24469739, 24522867 and 2 more]; ATP7A [PMID 10841766, 16873374, 22577880, 24583748]; ATP7B [PMID 16571664, 16632204, 16939419, 20032459, 20799727, 21084060 and 2 more]; AVP [PMID 3176582, 24241962]; AZGP1 [PMID 23896426, 24583748]; B2M [PMID 16513784, 17254602, 24583748]; BDNF [PMID 23135810, 24583748]; BID [PMID 7647779, 19646848, 21750178, 24583748, 25888188]; C1QC [PMID 23896426, 24583748]; C1S [PMID 23896426, 24583748]; C3 [PMID 23896426, 24583748]; C4B [PMID 23896426, 24583748]; C4BPA [PMID 23896426, 24583748]; C5 [PMID 23896426, 24583748]; C6 [PMID 23896426, 24583748]; C8B [PMID 23896426, 24583748]; C9 [PMID 23896426, 24583748]; CALR [PMID 15359738, 24583748]; CASP3 [PMID 7647779, 16621645, 16690736, 17115185, 18483502, 19646848 and 10 more]; CASP7 [PMID 18483502, 24241962, 24967384]; CASP9 [PMID 16621645, 16690736, 17115185, 21869730, 24583748, 27113042 and 1 more].
MTHFR changes the state of CCL2 [PMID 24241962, 27605418]; CCL5 [PMID 7647779, 16225753, 19646848, 21963154, 24583748]; CCNA1 [PMID 7647779, 17698632, 19646848]; CCS [PMID 15736924, 21722094, 24583748, 25673218]; CDKN2A [PMID 16646054]; CFB [PMID 23896426, 24583748]; CFH [PMID 23896426, 24583748]; CFI [PMID 23896426, 24583748]; CFL1 [PMID 15359738, 24583748]; CHEK1 [PMID 22484375, 24241962]; CHRM1 [PMID 9224827, 9495826, 10069518, 10101037, 10860942, 30102254]; CHRM2 [PMID 9224827, 10069518, 10101037]; CHRM3 [PMID 9224827, 9495826, 10069518, 10101037, 12435818]; CHRM4 [PMID 9224827, 9495826, 10069518, 10101037, 16709648]; CHRNA1 [PMID 16931985, 22461452]; CHRNA10 [PMID 18602458]; CHRNA2 [PMID 9454827]; CHRNA3 [PMID 7891159, 9454827, 15885267, 16931985, 34628512]; CHRNA4 [PMID 9454827, 11517245, 12604691, 14645658, 15733544, 15885267 and 7 more]; CHRNA7 [PMID 12626641]; CHRNA9 [PMID 18602458]; CHRNB1 [PMID 16931985, 22461452]; CHRNB2 [PMID 7891159, 11517245, 12604691, 14645658, 15733544, 15885267 and 7 more]; CHRNB4 [PMID 7891159, 9454827, 16931985, 34628512]; CHRND [PMID 16931985, 22461452].
MTHFR changes the state of CHRNE [PMID 16931985, 22461452]; CHRNG [PMID 22461452]; CLEC3B [PMID 23896426, 24583748]; CLIC1 [PMID 15359738, 24583748]; CLU [PMID 23896426, 24583748]; CP [PMID 16842975, 17242517, 23896426, 24583748]; CREB1 [PMID 24241962, 25575725]; CSF2 [PMID 9606035]; CXCL8 [PMID 7647779, 16715183, 19100307, 19646848, 22981796, 24241962 and 2 more]; CYB5R3 [PMID 15359738, 24583748]; DDT [PMID 14534351, 24583748]; DHFR [PMID 24241962, 34953855]; E2F1 [PMID 22484375, 24241962]; EEF1A1 [PMID 14534351, 24583748]; EIF4A1 [PMID 15359738, 24583748]; EIF6 [PMID 14534351, 24583748]; ENO1 [PMID 15359738, 24583748]; F2 [PMID 23896426, 24583748]; F8 [PMID 11513607, 24583748]; FGF1 [PMID 16262243, 24583748]; FN1 [PMID 23896426, 24583748]; FOLR1 [PMID 16621645, 16690736, 17115185, 21869730, 21879757]; FOLR2 [PMID 16621645, 16690736, 17115185, 21869730, 21879757]; GAPDH [PMID 14534351, 15359738, 24583748]; GC [PMID 23896426, 24583748].
MTHFR changes the state of GLRA1 [PMID 16842826, 24583748]; GLRX [PMID 24522867, 24583748]; GOT1 [PMID 15359738, 24583748]; GPI [PMID 15359738, 24583748]; GSN [PMID 23896426, 24583748]; GSR [PMID 15359738, 24583748]; GSS [PMID 15359738, 24583748]; H1-5 [PMID 14534351, 24583748]; H3-4 [PMID 7647779, 17698632, 19646848]; H4C1 [PMID 7647779, 17698632, 19646848]; H4C11 [PMID 7647779, 17698632, 19646848]; H4C12 [PMID 7647779, 17698632, 19646848]; H4C13 [PMID 7647779, 17698632, 19646848]; H4C14 [PMID 7647779, 17698632, 19646848]; H4C15 [PMID 7647779, 17698632, 19646848]; H4C16 [PMID 7647779, 17698632, 19646848]; H4C2 [PMID 7647779, 17698632, 19646848]; H4C3 [PMID 7647779, 17698632, 19646848]; H4C4 [PMID 7647779, 17698632, 19646848]; H4C5 [PMID 7647779, 17698632, 19646848]; H4C6 [PMID 7647779, 17698632, 19646848]; H4C8 [PMID 7647779, 17698632, 19646848]; H4C9 [PMID 7647779, 17698632, 19646848]; HBA1 [PMID 23896426, 24583748]; HBA2 [PMID 23896426, 24583748].
MTHFR changes the state of HBB [PMID 23896426, 24583748]; HDGF [PMID 14534351, 15359738, 24583748]; HEPHL1 [PMID 20685892, 24583748]; HNRNPA2B1 [PMID 15359738, 24583748]; HNRNPH1 [PMID 15359738, 24583748]; HNRNPH3 [PMID 15359738, 24583748]; HNRNPK [PMID 15359738, 24583748]; HNRNPL [PMID 15359738, 24583748]; HP [PMID 23896426, 24583748]; HPR [PMID 23896426, 24583748]; HPX [PMID 23896426, 24583748]; HRAS [PMID 10334203, 11275476, 24583748]; HRG [PMID 23896426, 24583748]; HSP90AA1 [PMID 15359738, 24583748]; HSP90B1 [PMID 14534351, 24583748]; HSPA5 [PMID 14534351, 15359738, 24583748]; HSPA8 [PMID 14534351, 15359738, 24583748]; HSPA9 [PMID 7647779, 19646848, 33751715]; HSPD1 [PMID 14534351, 15359738, 24583748]; HTT [PMID 17396163, 24583748]; IAPP [PMID 23793354, 24583748]; IDH3A [PMID 15359738, 24583748]; IFNG [PMID 16321374, 24241962]; IGF1R [PMID 16621645, 16690736, 16728583, 17115185, 21869730]; IGFALS [PMID 23896426, 24583748].
MTHFR changes the state of IGH [PMID 23896426, 24583748]; IGHG1 [PMID 23896426, 24583748]; IGHG4 [PMID 23896426, 24583748]; IGHM [PMID 23896426, 24583748]; IGKV3-20 [PMID 23896426, 24583748]; IGL [PMID 23896426, 24583748]; IGLV3-21 [PMID 23896426, 24583748]; IL10 [PMID 16621645, 16690736, 17115185, 21869730, 26974319]; IL13 [PMID 24241962, 27605418]; IL1B [PMID 2107032, 16621645, 16690736, 17115185, 21869730, 24241962 and 6 more]; IL2 [PMID 16321374, 24241962]; IL6 [PMID 2107032, 16321374, 19727391, 23285694, 24241962, 24444433 and 2 more]; ITIH1 [PMID 23896426, 24583748]; ITIH2 [PMID 23896426, 24583748]; ITIH4 [PMID 23896426, 24583748]; ITPR1 [PMID 7647779, 19646848, 33751715]; KAT2B [PMID 22484375, 24241962]; KLRB1 [PMID 21429825, 24583748]; KNG1 [PMID 23896426, 24583748]; KRT1 [PMID 23896426, 24583748]; KRT10 [PMID 23896426, 24583748]; KRT2 [PMID 23896426, 24583748]; KRT8 [PMID 14534351, 24583748]; KRT9 [PMID 23896426, 24583748]; LATS1 [PMID 24583748, 35027733].
MTHFR changes the state of LATS2 [PMID 24583748, 35027733]; LDHA [PMID 15359738, 24583748]; LRG1 [PMID 23896426, 24583748]; LUM [PMID 23896426, 24583748]; LYAR [PMID 15359738, 24583748]; MECP2 [PMID 7647779, 17698632, 19646848]; MGMT [PMID 17301267]; MMP2 [PMID 16621645, 16690736, 17115185, 21349824, 21869730]; MMP3 [PMID 16621645, 16690736, 17115185, 21349824, 21869730]; MMP9 [PMID 16621645, 16690736, 17115185, 21349824, 21869730]; MT3 [PMID 12072966, 12911326, 15461142, 15755312, 15782327, 17389590 and 2 more]; MTF1 [PMID 22057392, 24583748]; MTR [PMID 7647779, 9719624, 17477549, 19646848]; NEIL1 [PMID 20622253, 24583748]; NEIL2 [PMID 20622253, 24583748]; NME1 [PMID 14534351, 15359738, 24583748]; P4HB [PMID 14534351, 15359738, 24583748]; PARK7 [PMID 23792957, 24583748]; PARP1 [PMID 16621645, 16690736, 16728583, 17115185, 17286800, 21869730 and 6 more]; PDIA3 [PMID 14534351, 15359738, 24583748]; PEBP1 [PMID 15359738, 24583748]; PFN1 [PMID 14534351, 24583748]; PGAM1 [PMID 15359738, 24583748]; PGK1 [PMID 15359738, 24583748]; PGLYRP2 [PMID 23896426, 24583748].
MTHFR changes the state of PGR [PMID 24241962, 25752796]; PKM [PMID 15359738, 24583748]; PLAT [PMID 11681624, 24583748]; PLG [PMID 23896426, 24583748]; PON1 [PMID 23896426, 24583748]; PPBP [PMID 23896426, 24583748]; PPIA [PMID 15359738, 24583748]; PRDX1 [PMID 14534351, 15359738, 24583748]; PRDX2 [PMID 15359738, 24583748]; PRDX6 [PMID 15359738, 24583748]; PRL [PMID 6197504, 24583748, 32004626]; PRLR [PMID 6197504, 24583748]; PRNP [PMID 12482851, 12500977, 12572668, 12878182, 14519758, 14703517 and 20 more]; PSME1 [PMID 15359738, 24583748]; PTGES3 [PMID 15359738, 24583748]; PTGS2 [PMID 7647779, 19646848, 25888188]; PTK2 [PMID 7647779, 16621645, 16672322, 16690736, 16715183, 17115185 and 12 more]; RACK1 [PMID 15359738, 24583748]; RANBP1 [PMID 15359738, 24583748]; RB1 [PMID 22484375, 24241962]; RELA [PMID 7647779, 16621645, 16690736, 17115185, 19646848, 21869730 and 2 more]; RIPK1 [PMID 7647779, 19646848, 24224954]; RPS2 [PMID 15359738, 24583748]; RPSA [PMID 15359738, 24583748]; S100A13 [PMID 16262243, 16766622, 24583748].
MTHFR changes the state of S100A2 [PMID 21924240, 24583748]; S100A4 [PMID 21924240, 24583748]; S100A8 [PMID 14534351, 24583748]; SCO1 [PMID 16735468, 17182746, 24583748]; SERPINA1 [PMID 23896426, 24583748]; SERPINA3 [PMID 23896426, 24583748]; SERPINA4 [PMID 23896426, 24583748]; SERPINA6 [PMID 23896426, 24583748]; SERPINA7 [PMID 23896426, 24583748]; SERPINC1 [PMID 23896426, 24583748]; SERPIND1 [PMID 23896426, 24583748]; SERPINE1 [PMID 11681624, 21280128, 24583748]; SERPINF1 [PMID 23896426, 24583748]; SERPINF2 [PMID 23896426, 24583748]; SERPING1 [PMID 23896426, 24583748]; SF3A2 [PMID 15359738, 24583748]; SFPQ [PMID 15359738, 24583748]; SNCA [PMID 22355530, 24583748]; SOD1 [PMID 10889018, 11675877, 12127151, 12237469, 12514262, 15096637 and 5 more]; SOD2 [PMID 24241962, 25575725]; SP1 [PMID 16621645, 16690736, 16728583, 17115185, 21869730]; SRSF1 [PMID 15359738, 24583748]; STIP1 [PMID 15359738, 24583748]; SYT1 [PMID 16262243, 24583748]; TAC3 [PMID 23875773, 24583748].
MTHFR changes the state of TF [PMID 14534351, 15359738, 21429825, 21792595, 23896426, 24583748]; TKT [PMID 15359738, 24583748]; TNF [PMID 2107032, 16321374, 16621645, 16690736, 17115185, 19727391 and 6 more]; TNFRSF11B [PMID 15593184, 24241962]; TP53 [PMID 10334203, 11275476, 16246896, 16621645, 16690736, 17115185 and 3 more]; TTR [PMID 17630783, 23896426, 24583748]; TUBB [PMID 15359738, 24583748]; UGDH [PMID 15359738, 24583748]; VDAC1 [PMID 7647779, 19646848, 33751715]; VIM [PMID 14534351, 24583748]; VTN [PMID 23896426, 24583748]; XBP1 [PMID 7647779, 19646848, 27064126]; YWHAB [PMID 15359738, 24583748].
MTHFR controls consumption of 5,10-methylenetetrahydrofolic acid [PMID 7647779, 16187112, 17387702]; 5-fluorouracil [PMID 18034621]; Arsenic [PMID 17365577, 17440589, 17548696, 17637926]; folic acid [PMID 20532609, 20547447]; homocysteine [PMID 17387702, 20547447]; methotrexate [PMID 15753437, 19391036].
MTHFR controls production of 5-methyltetrahydrofolic acid [PMID 7647779, 9719624]; Copper [PMID 24583748]; acetylcholine; folic acid [PMID 16621645, 16690736, 17115185, 21869730]; homocysteine [PMID 7647779, 19646848]; methotrexate [PMID 24241962].
MTHFR is affected by 17beta-estradiol [PMID 31614463]; 4,4'-sulfonyldiphenol [PMID 31601247]; N(alpha)-methyl-L-tryptophan [PMID 31054353]; N-methyl-N'-nitro-N-nitrosoguanidine [PMID 29644877]; aflatoxin B1 [PMID 27153756]; all-trans-retinoic acid [PMID 23724009, 23830798]; aristolochic acid A [PMID 33212167]; benzo[a]pyrene [PMID 27901495]; bisphenol A [PMID 29275510]; butanal [PMID 26079696]; calcitriol [PMID 21592394]; crocidolite asbestos [PMID 29523930]; folic acid [PMID 16375580, 17311948, 29644877]; gallic acid [PMID 34408198]; homocysteine [PMID 18540024]; iron dichloride [PMID 35984750]; methotrexate [PMID 23838799, 24449571, 30502384]; nickel atom [PMID 24768652, 25583101]; paracetamol [PMID 21420995, 26690555]; pentanal [PMID 26079696]; pesticide [PMID 30248838]; raloxifene hydrochloride [PMID 15849065]; simvastatin [PMID 18540024]; sodium arsenite [PMID 19766132, 30664189]; sunitinib [PMID 31533062].
MTHFR is affected by tamoxifen [PMID 15849065]; testosterone [PMID 21592394]; valproic acid [PMID 23179753, 29154799].